C1R: pathway-derived functional interactions
Reactome functional interaction network. Organism: Homo sapiens.

- C1R acts on [catalysis] C2, C4A, C4B.
- C1R acts on and is acted on by [activation, catalysis, same complex, shared input] C1QA, C1QB, C1QC.
- C1R is acted on by [activation] CRP.
- C1R is acted on by [expression control] FOSL2.
- C1R is functionally linked, without direction, to [same complex, shared input] SERPING1.
- C1R is functionally linked, without direction, to [same complex] C1S, IGHG1, IGHG2, IGHG3, IGHG4, IGHV, IGHV1-2, IGHV1-46, IGHV1-69, IGHV2-5, IGHV2-70, IGHV3-11, IGHV3-13, IGHV3-23, IGHV3-30, IGHV3-33, IGHV3-48, IGHV3-53, IGHV3-7, IGHV3-9, IGHV4-34, IGHV4-39, IGHV4-59, IGHV7-81, IGKC, IGKV1-12, IGKV1-16, IGKV1-17, IGKV1-33, IGKV1-39, IGKV1-5, IGKV1D-12, IGKV1D-16, IGKV2-29, IGKV2-30, IGKV2D-28, IGKV2D-30, IGKV2D-40, IGKV3-11, IGKV3-15, IGKV3-20, IGKV3D-20, IGKV4-1, IGKV5-2, IGLC1, IGLC2, IGLC3, IGLC6, IGLC7, IGLV, IGLV1-40, IGLV1-44, IGLV1-47, IGLV1-51, IGLV2-11, IGLV2-14, IGLV2-23, IGLV2-8, IGLV3-1, IGLV3-19, IGLV3-21, IGLV3-25, IGLV3-27, IGLV6-57, IGLV7-43, V1-11, V1-13, V1-16, V1-20, V1-3, V1-5, V1-7, V1-9, V2-11, V2-15, V2-17, V2-19, V2-8, V3-2, V3-3, V3-4, V4-1, V4-2, V4-6, V5-1, V5-4, V5-6.